Metolazone Action Pathway (old) (SMP0000105, PW000334)

Organism: Homo sapiens
Category: Metabolite Pathway / Drug Action

Description:
Metolazone (also known as Zytanix, Zaroxolyn or Mykrox) is an organic compound that used for diuretic. It can inhibit the solute carrier family 12 member 3 (also known as sodium-chloride symporter) in the nephron to prevent water reabsorption. Solute carrier family 12 member 3 is also used for sodium reabsorption that count for 5% of total amount. Solute carrier family 12 member 3 transports chloride and sodium from lumen to epithelial cell, and sodium/potassium ATPases facilitate the export of sodium to basolateral interstitium to provide sodium gradient that will increase the osmolarity in interstitium, which lead to establishment of osmotic gradient for water reabsorption.

Proteins:
Sodium/potassium-transporting ATPase subunit alpha-3 (ATP1A3, P13637); Solute carrier family 22 member 2 (SLC22A2, O15244); ATPase, (Na+)/K+ transporting, beta 4 polypeptide (B7ZKV8); Chloride channel protein ClC-Ka (CLCNKA, P51800); Sodium/potassium-transporting ATPase subunit gamma (FXYD2, P54710); Large neutral amino acids transporter small subunit 2 (SLC7A8, Q9UHI5); Sodium/potassium-transporting ATPase subunit beta-3 (ATP1B3, P54709); Solute carrier family 12 member 6 (SLC12A6, Q9UHW9); Sodium- and chloride-dependent transporter XTRP3 (SLC6A20, Q9NP91); Solute carrier family 22 member 6 (SLC22A6, Q4U2R8); 4F2 cell-surface antigen heavy chain (SLC3A2, P08195); Y+L amino acid transporter 1 (SLC7A7, Q9UM01); Y+L amino acid transporter 2 (SLC7A6, Q92536); Sodium/potassium-transporting ATPase subunit beta-1 (ATP1B1, P05026); Amiloride-sensitive sodium channel subunit delta (SCNN1D, P51172); Solute carrier family 12 member 3 (SLC12A3, P55017); Amiloride-sensitive sodium channel subunit beta (SCNN1B, P51168); Sodium/potassium-transporting ATPase subunit beta-2 (ATP1B2, P14415); Excitatory amino acid transporter 3 (SLC1A1, P43005); Sodium/potassium-transporting ATPase subunit alpha-4 (ATP1A4, Q13733); Urea transporter 2 (SLC14A2, Q15849); Sodium/potassium-transporting ATPase subunit alpha-1 (ATP1A1, P05023); Sodium-coupled neutral amino acid transporter 4 (SLC38A4, Q969I6); Amiloride-sensitive sodium channel subunit alpha (SCNN1A, P37088); B(0,+)-type amino acid transporter 1 (SLC7A9, P82251); Neutral and basic amino acid transport protein rBAT (SLC3A1, Q07837); Large neutral amino acids transporter small subunit 1 (SLC7A5, Q01650); Mineralocorticoid receptor (NR3C2, P08235); Amiloride-sensitive sodium channel subunit gamma (SCNN1G, P51170); Sodium/potassium-transporting ATPase subunit alpha-2 (ATP1A2, P50993); Solute carrier family 12 member 1 (SLC12A1, Q13621)

Metabolites:
Aldosterone; Chloride ion; Hydrogen carbonate; Imino acids; L-Amino acid; L-Cysteine; Large Neutral Amino Acids; Metolazone; Organic Anion; Organic Cation; Potassium; Sodium; Urea

Reactions and transport:
1. Transport: L-Cysteine [Extracellular Space] => L-Cysteine [Cytosol]; transporter: Neutral and basic amino acid transport protein rBAT/B(0,+)-type amino acid transporter 1 (SLC3A1, SLC7A9)
2. Transport: Organic Anion [Cytosol] => Organic Anion [Extracellular Space]; transporter: Solute carrier family 22 member 6 (SLC22A6)
3. Transport: Chloride ion [Cytosol] + Potassium [Cytosol] => Chloride ion [Extracellular Space] + Potassium [Extracellular Space]; transporter: Solute carrier family 12 member 6 (SLC12A6)
4. Transport: Sodium [Extracellular Space] + 2 Chloride ion [Extracellular Space] + Potassium [Extracellular Space] => 2 Chloride ion [Cytosol] + Potassium [Cytosol] + Sodium [Cytosol]; transporter: Solute carrier family 12 member 1 (SLC12A1)
5. Transport: Sodium [Extracellular Space] + Chloride ion [Extracellular Space] => Chloride ion [Cytosol] + Sodium [Cytosol]; transporter: Solute carrier family 12 member 3 (SLC12A3)
6. Transport: Chloride ion [Cytosol] => Chloride ion [Extracellular Space]; transporter: Chloride channel protein ClC-Ka (CLCNKA)
7. Transport: Imino acids [Extracellular Space] + Sodium [Extracellular Space] + Chloride ion [Extracellular Space] => Imino acids [Cytosol] + Chloride ion [Cytosol] + Sodium [Cytosol]; transporter: Sodium- and chloride-dependent transporter XTRP3 (SLC6A20)
8. Transport: 3 Sodium [Cytosol] + 2 Potassium [Extracellular Space] => 3 Sodium [Extracellular Space] + 2 Potassium [Cytosol]; transporter: Sodium/potassium ATPase (ATP1B2, ATP1A1, ATP1B1, FXYD2, ATP1A4, ATP1A2, ATP1B3, ATP1A3)
9. Transport: Organic Cation [Cytosol] => Organic Cation [Extracellular Space]; transporter: Solute carrier family 22 member 2 (SLC22A2)
10. Transport: Sodium [Extracellular Space] => Sodium [Cytosol]; transporter: Epithelial Sodium Channel (SCNN1G, SCNN1D, SCNN1B, SCNN1A)
11. Transport: Metolazone [Cytosol] => Metolazone [Extracellular Space]; transporter: Solute carrier family 22 member 6 (SLC22A6)
12. Transport: Large Neutral Amino Acids [Cytosol] => Large Neutral Amino Acids [Extracellular Space]; transporter: SLC3A2/4F2hc Large neutral amino acids transporter small subunit 1 (SLC7A5, SLC3A2), SLC3A2/4F2hc Large neutral amino acids transporter small subunit 2 (SLC7A8, SLC3A2)
13. Transport: Sodium [Extracellular Space] + L-Amino acid [Extracellular Space] => L-Amino acid [Cytosol] + Sodium [Cytosol]; transporter: Excitatory amino acid transporter 3 (SLC1A1)
14. Transport: L-Amino acid [Cytosol] + Sodium [Cytosol] => Sodium [Extracellular Space] + L-Amino acid [Extracellular Space]; transporter: Sodium-coupled neutral amino acid transporter 4 (SLC38A4)
15. Transport: L-Amino acid [Cytosol] + Sodium [Cytosol] => Sodium [Extracellular Space] + L-Amino acid [Extracellular Space]; transporter: SLC3A2/4F2hc Y+L amino acid transporter 2 (SLC3A2, SLC7A6), SLC3A2/4F2hc Y+L amino acid transporter 1 (SLC7A7, SLC3A2)
16. Transport: Hydrogen carbonate [Extracellular Space] => Hydrogen carbonate [Cytosol]
17. Transport: Hydrogen carbonate [Cytosol] => Hydrogen carbonate [Extracellular Space]
18. Transport: Urea [Cytosol] => Urea [Extracellular Space]; transporter: Urea transporter 2 (SLC14A2)
19. Transport: Urea [Extracellular Space] => Urea [Cytosol]; transporter: Urea transporter 2 (SLC14A2)

Regulation:
Inhibition (-): Metolazone [Extracellular Space]; Solute carrier family 12 member 3 (SLC12A3) [Cell Membrane]; Metolazone inhibition of Solute carrier family 12 member 3

Linked pathways:
Metolazone inhibition of Solute carrier family 12 member 3; Transcription/Translation (SMP0000019) via Epithelial Sodium Channel, Sodium/potassium ATPase, Active Mineralocorticoid receptor (Homo sapiens)_Aldosterone

References:
PMID 10653443, PMID 1092541, PMID 8812482, PMID 12112667, PMID 8528245, PMID 15644426, PMID 17502342, PMID 15914676, PMID 2430951, PMID 7536695, PMID 14702039, PMID 12953268, PMID 12539047, PMID 15174025